Relations of Homo sapiens PATJ in Comparative Toxicogenomics Database, through Pathway Commons
Gene-to-gene relations here were derived automatically, often by joining two papers through a shared chemical. They need not mean that one gene acts on the other.

PATJ has its expression controlled by NOG [PMID 27188386].
PATJ is affected by 8-Br-cAMP [PMID 22079614]; Aflatoxin B2 alpha [PMID 30157460]; FR900359 [PMID 37730182]; Nor-9-carboxy-delta9-THC [PMID 30521419]; acrolein [PMID 32699268]; aflatoxin B1 [PMID 20106945, 22100608, 27153756, 30157460]; all-trans-retinoic acid [PMID 21934132]; alpha-pinene [PMID 32699268]; aristolochic acid A [PMID 33212167]; benzo[a]pyrene [PMID 20106945, 21632981, 21715664, 22316170, 27901495, 30157460 and 2 more]; benzo[e]pyrene [PMID 30157460]; bisphenol A [PMID 31601247]; butanal [PMID 26079696]; caffeine [PMID 35688186]; calcitriol [PMID 26485663]; carbamazepine [PMID 25979313]; coumestrol [PMID 19167446]; dibenzo[a,l]pyrene [PMID 31255691]; dorsomorphin [PMID 27188386]; entinostat [PMID 27188386]; formaldehyde [PMID 20655997, 23649840]; fulvestrant [PMID 31601247]; mercury dibromide [PMID 26272509, 27188386]; mercury dichloride [PMID 27188386]; methapyrilene [PMID 30157460].
PATJ is affected by ozone [PMID 32699268]; panobinostat [PMID 27188386]; paracetamol [PMID 21420995, 22230336, 26690555, 29067470, 33387578]; pentanal [PMID 26079696]; phenylmercury acetate [PMID 26272509, 27188386]; silicon dioxide [PMID 25895662]; trichostatin A [PMID 24935251, 26272509, 27188386]; tris(2-butoxyethyl) phosphate [PMID 29024780]; valproic acid [PMID 23179753, 24383497, 26272509, 27188386]; volatile organic compound [PMID 32699268].